Organism: Homo sapiens

Regulation collected from pathway and interaction resources:
- Binding partners, no direction known: DNAJC5 [HINT, IntAct; PMID 29997244, 33961781]; FAM135B [HINT, Lit-BM-17; PMID 33961781, 24705354, 26186194]; GPM6A [IntAct, Lit-BM-17; PMID 24705354]; HTT [HINT, HPRD, IntAct, Lit-BM-17, SPIKE; PMID 12393793, 15603740, 9700202, 23275563, 24705354, 32814053, 16713569]; NFYC [SPIKE; PMID 20936779]; SNAP25 [HINT, HPRD, SPIKE; PMID 15603740, 28757145, 17145710]; SPRED2 [HINT, IntAct, Lit-BM-17; PMID 33961781, 24705354]; SPRY2 [HINT, IntAct, Lit-BM-17; PMID 33961781, 25416956, 24705354, 26186194]; SREBF2 [SPIKE; PMID 20936779]; SYT1 [HPRD, SPIKE; PMID 15603740, 17145710]; TAF8 [HINT, IntAct, Lit-BM-17; PMID 33961781, 24705354, 26186194]

Intercellular roles and location: intracellular, transmembrane
NetPath pathways: T Cell Receptor (TCR)

Target: ZDHHC17
Identifier: Q8IUH5
Protein name: Palmitoyltransferase ZDHHC17